PRDX3: pathway-derived functional interactions
Reactome functional interaction network. Organism: Homo sapiens.

- PRDX3 acts on [catalysis] TXN2.